Maltose
Oncomelania hupensis, Comparative Toxicogenomics Database, MeSH D008320

Effects on cell and tissue processes:
- [Niclosamide analog results in increased metabolic process] which results in increased abundance of Maltose, in Tissues (PMID 32533936)
